Text mining of the figure suggests these Homo sapiens genes: NMNAT2, CD38, PARP1, SARM1, AIR, CDK5, GAPDH, BDNF, BACE1, FUS, NAMPT, ACE, IDH2
Text mining of the figure suggests these Mus musculus genes: Nmnat2, Cd38, Parp1, Pd, Ad, Sarm1, Cdk5, act, Gapdh, Acc, Bdnf, Bace1, Fus, Sod1, Nampt, Ace, Idh2

Caption: Based on the evidence summarized in the current review, we propose a hypothesis that may explain, in part, why age is the primary driver of the common neurodegenerative diseases. At a younger age, sufficient cellular NAD+ maintains mitochondrial quality to sustain normal neuronal function via the NAD+-dependent regulations of autophagy/mitophagy, UPRmt, proteasome degradation, and mitochondrial biogenesis. As we age, increased NAD+ consumption drives NAD+ depletion, leading to impaired mitochondrial homeostasis and neuronal function. Depending on the disease-related pathogenesis in the patient, age-dependent NAD+ depletion and impaired mitophagy may exacerbate the disease progression. This hypothesis explains why age makes people susceptible to neurodegenerative diseases, but it is not sufficient. Center: the mitochondrion in the center exhibits the various mitochondrial deficiencies observed in the four neurodegenerative diseases AD, PD, HD, and ALS. These include impairment of Complex I (CI) in the ETC utilizing NADH as an electron donor, creating NAD+. Impairments of both CI and ATP production create reactive oxygen species (ROS), which increase the level of oxidative stress, likely affecting both the ETC itself and the TCA cycle, and increasing the amount of oxidative damage. This can again affect the flux of Ca2+ and the membrane potential, resulting in dysfunctional mitochondria. Furthermore, compromised autophagy and/or mitophagy has been linked to several neurodegenerative diseases, resulting in accumulation of dysfunctional mitochondria. The four panels surrounding the mitochondrion illustrate the suggested explanations for NAD+ depleted and the downstream effects of NAD+ depletion in AD, PD, HD, and ALS. See the text for detailed explanations and references. Kynurenine P, kynurenine pathway.
Paper: NAD+ in Brain Aging and Neurodegenerative Disorders. Sofie Lautrup, et al. Cell Metab. ;30(4):630-655. PMC6787556, F4
Pathway figure: NAD+ Depletion and Impaired Mitophagy Are Pivotal Events in Common Neurodegenerative Diseases
